# Praziquantel (JAN/USP/INN)
KEGG drug D00471
Also called: Biltricide (TN)

## Properties
- Formula: C19H24N2O2
- Exact mass: 312.1838
- Mol weight: 312.41

## Efficacy
- Anthelmintic (veterinary)

## Diseases
- Infections due to schistosoma
- Infections due to liver flukes

## Metabolism
- Enzyme: CYP3A4

## Class
- Metabolizing enzyme substrate
- DG01633  CYP3A/CYP3A4 substrate
- DG02913  CYP3A4 substrate

## Classification
- Anatomical Therapeutic Chemical (ATC) classification > P ANTIPARASITIC PRODUCTS, INSECTICIDES AND REPELLENTS > P02 ANTHELMINTICS > P02B ANTITREMATODALS > P02BA Quinoline derivatives and related substances > P02BA01 Praziquantel
- USP drug classification > Antiparasitics > Anthelmintics > Praziquantel
- Therapeutic category of drugs in Japan > 6  Agents against pathologic organisms and parasites > 64  Parasitics (systemic) > 642  Anthelmintics > 6429  Others
- Drug groups > Metabolizing enzyme substrate > DG01633  CYP3A/CYP3A4 substrate > DG02913  CYP3A4 substrate
- Antimicrobials > Antiparasitics > Antitrematodal agents > Quinoline derivatives and related substances
- Drug metabolizing enzymes and transporters [br08309.html] > Drug metabolizing enzymes

## Comment
- Same as: C07367
- Therapeutic category: 6429
- ATC code: P02BA01
- Product: D00471<JP/US>

## Cross-references
- CAS: 55268-74-1
- PubChem: 7847537
- LigandBox: D00471
- NIKKAJI: J2.787A
